Possible Homo sapiens genes, matched automatically to the figure's text: IGF1, MTOR, PDK1

Caption: Signal pathway of IGF-1 by exercise. IGF-1 measured in this study is known to be a major factor positively affecting muscle hypertrophy; however, treadmill exercise did not change the quantity of IGF-1 in the sera of the experiment mice.
Paper: Positive Prehabilitative Effect of Intense Treadmill Exercise for Ameliorating Cancer Cachexia Symptoms in a Mouse Model. Hyunseok Jee, et al. J Cancer. 2016;7(15):2378-2387. PMC5166550, Figure 9
Pathway figure: Signal pathway of IGF-1 by exercise
